D-Mannitol (cpd00314) in ModelSEED biochemistry

formula C6H14O6, charge 0, mass 182.0; SMILES OC[C@@H](O)[C@@H](O)[C@H](O)[C@H](O)CO; InChIKey FBPFZTCFMRRESA-KVTDHHQDSA-N

Synonyms: (2R,3R,4R,5R)-Hexane-1,2,3,4,5,6-hexaol; (2R,3R,4R,5R)-hexane-1,2,3,4,5,6-hexaol; (2R,3R,4R,5R)-hexane-1,2,3,4,5,6-hexol; D-(-)-Mannitol; D-mitobronitol; E 421; E-421; E421

KEGG C00392; MetaCyc MANNITOL; ChEBI 16899; BiGG mnl

Formed in:
- H2O + D-mannitol, 1-(dihydrogenphosphate) => Phosphate + D-Mannitol (rxn01560, EC 3.1.3.22)
- D-Mannitol [inside] <=> D-Mannitol [outside] (rxn08950)
- H+ [outside] + D-Mannitol [outside] <=> H+ [inside] + D-Mannitol [inside] (rxn12587)
- H2O [inside] + ATP [inside] + D-Mannitol [outside] => ADP [inside] + Phosphate [inside] + H+ [inside] + D-Mannitol [inside] (rxn13853)
Consumed in:
- 2 Cytochrome c3+ + D-Mannitol <=> D-Fructose + 2 Cytochrome c2+ (rxn00626, EC 1.1.2.2)
- NAD + D-Mannitol <=> NADH + H+ + D-Fructose (rxn00629, EC 1.1.1.11, 1.1.1.124)
- NADP + D-Mannitol <=> NADPH + H+ + D-Fructose (rxn00630, EC 1.1.1.124, 1.1.1.138)
- O2 + D-Mannitol => H2O2 + D-Mannose (rxn03968, EC 1.1.3.40)
- NAD + D-Mannitol <=> NADH + H+ + D-Mannose (rxn04933, EC 1.1.1.255)
- Phosphoenolpyruvate [inside] + D-Mannitol [outside] => Pyruvate [inside] + D-mannitol, 1-(dihydrogenphosphate) [inside] (rxn05617)
- D-Mannitol + Protein N-pros-phosphohistidine <=> Protein histidine + D-mannitol, 1-(dihydrogenphosphate) (rxn06224, EC 2.7.1.69)
- D-Mannitol [inside] + Mani-EIIBC-phosphate [outside] <=> D-glucitol 6-phosphate [outside] + Mani-EIIBC [outside] (rxn11147)
- O2 + D-Mannitol => H2O2 + alpha-D-Mannose (rxn15547, EC 1.1.3.40)
- O2 + D-Mannitol => H2O2 + beta-D-Mannose (rxn15548, EC 1.1.3.40)
- NAD + D-Mannitol <=> NADH + H+ + alpha-D-Mannose (rxn15658, EC 1.1.1.255)
- NAD + D-Mannitol <=> NADH + H+ + beta-D-Mannose (rxn15659, EC 1.1.1.255)
- NAD + D-Mannitol <=> NADH + H+ + MANNOSE (rxn16872, EC 1.1.1.255)
- O2 + D-Mannitol => H2O2 + MANNOSE (rxn16899, EC 1.1.3.40)
- D-Mannitol + Cytochromes-C-Oxidized <=> 2 H+ + D-Fructose + Cytochromes-C-Reduced (rxn20175, EC 1.1.2.2)
- D-Mannitol + PD00369 <=> MONOMER0-2461 (rxn28663)
- NADP + D-Mannitol <=> NADPH + H+ + beta-D-Fructose (rxn36770, EC 1.1.1.138)
- NAD + D-Mannitol <=> NADH + H+ + beta-D-Fructose (rxn36771, EC 1.1.1.67)
- H+ [inside] + D-Mannitol [outside] + PTSH-PHOSPHORYLATED [inside] <=> D-mannitol, 1-(dihydrogenphosphate) [inside] + Protein-Histidines [inside] (rxn44889, EC 2.7.1.197)
- D-Mannitol + 2 Cytochromes-C-Oxidized <=> 2 H+ + D-Fructose + 2 Cytochromes-C-Reduced (rxn45877, EC 1.1.2.2)
- D-Mannitol + 2 Fe(III)-[cytochrome c] <=> 2 H+ + D-Fructose + 2 Fe(II)-[cytochrome c] (rxn49153)
- D-Mannitol [outside] + N(pros)-phospho-L-histidyl-[protein] [inside] <=> D-mannitol, 1-(dihydrogenphosphate) [inside] + L-histidyl-[protein] [inside] (rxn50180)